RDH5 (Retinol dehydrogenase 5, Q27979), Bos taurus
==================================================

Lipid metabolism enzyme curated in SwissLipids (SLP:000001721). Curated reactions: 6.

1. 11-cis-retinal + NADH + H(+) => 11-cis-retinol + NAD(+) (RHEA:42062)
2. 13-cis-retinal + NADH + H(+) => 13-cis-retinol + NAD(+) (RHEA:42058)
3. 9-cis-retinal + NADH + H(+) => 9-cis-retinol + NAD(+) (RHEA:42054)
4. 11-cis-retinol + NAD+ => NADH + H+ + 11-cis-retinal (RHEA:42061)
5. 13-cis-retinol + NAD+ => 13-cis-retinal + NADH + H+ (RHEA:42057)
6. 9-cis-retinol + NAD+ => H+ + NADH + 9-cis-retinal (RHEA:42053)